Organism: Homo sapiens

Regulation collected from pathway and interaction resources:
ESR1 (Estrogen receptor) regulates transcription of [this gene product] [HOCOMOCO, HTRIdb, PAZAR, DoRothEA confidence C; PMID 18414489]
KLF4 (Krueppel-like factor 4) induces transcription of [this gene product] [ExTRI, NTNU.Curated; PMID 19147802]

Intercellular roles and location: cell surface, intracellular, plasma membrane, receptor, transmembrane, transporter

Target: SLC39A4
Identifier: Q6P5W5
Protein name: Zinc transporter ZIP4